RHEA:50768: 4-amino-anhydrotetracycline N(4)-methyltransferase

Enzyme classification: EC 2.1.1.335, 4-amino-anhydrotetracycline N(4)-methyltransferase
Equation: 4-methylamino-4-dedimethylamino-anhydrotetracycline + S-adenosyl-L-methionine = anhydrotetracycline + S-adenosyl-L-homocysteine + H(+)
Left side:
- 4-methylamino-4-dedimethylamino-anhydrotetracycline [desmethylanhydrotetracycline zwitterion]: CHEBI:133696; formula C21H20N2O7, charge 0; SMILES C[NH2+][C@@H]1C([O-])=C(C(N)=O)C(=O)[C@@]2(O)C(=O)c3c(c(C)c4cccc(O)c4c3O)C[C@@H]12
- S-adenosyl-L-methionine [S-adenosyl-L-methionine zwitterion]: CHEBI:59789; formula C15H23N6O5S, charge 1; SMILES C[S+](CC[C@H]([NH3+])C(=O)[O-])C[C@H]1O[C@@H](n2cnc3c(N)ncnc32)[C@H](O)[C@@H]1O
Right side:
- anhydrotetracycline [anhydrotetracycline zwitterion]: CHEBI:58032; formula C22H22N2O7, charge 0; SMILES Cc1c2c(c(O)c3c(O)cccc13)C(=O)[C@]1(O)C(=O)C(C(N)=O)=C([O-])[C@@H]([NH+](C)C)[C@@H]1C2
- S-adenosyl-L-homocysteine [S-adenosyl-L-homocysteine zwitterion]: CHEBI:57856; formula C14H20N6O5S, charge 0; SMILES Nc1ncnc2c1ncn2[C@@H]1O[C@H](CSCC[C@H]([NH3+])C(=O)[O-])[C@@H](O)[C@H]1O
- H(+) [hydron]: CHEBI:15378; formula H, charge 1; SMILES [H+]
Reaction SMILES (left to right): [H][C@@]12CC3=C(\C)C4=C(C(O)=CC=C4)/C(O)=C\3C(=O)[C@]1(O)C(=O)C(C(N)=O)=C([O-])[C@H]2[NH2+]C.C[S+](CC[C@H]([NH3+])C(=O)[O-])C[C@H]1O[C@@H](N2C=NC3=C2N=CN=C3N)[C@H](O)[C@@H]1O>>[H][C@@]12CC3=C(\C)C4=C(C(O)=CC=C4)/C(O)=C\3C(=O)[C@]1(O)C(=O)C(C(N)=O)=C([O-])[C@H]2[NH+](C)C.NC1=NC=NC2=C1N=CN2[C@@H]1O[C@H](CSCC[C@H]([NH3+])C(=O)[O-])[C@@H](O)[C@H]1O.[H+]
Status: approved, chemically balanced.
Cross-references: MetaCyc RXN-17978; KEGG R11521

Enzymes curated in Swiss-Prot (1 proteins, 1 organisms):
- Streptomyces rimosus: oxyT, N,N-dimethyltransferase OxyT (Q3S8P6; experimental; PMID:18422316)

Literature: PMID:18422316
